# NrdR regulon

Organism: Bacillus amyloliquefaciens FZB42
Source: RegPrecise 3
Regulator type: Transcription factor
Regulation mode: repressor
Size: 4 genes in 1 operons
Method: comparative genomics reconstruction; positions are relative to the first gene's start codon

Regulated operons:
Operon nrdI-nrdE-nrdF-ymaB
  Sites: TCTCAATATGTTGTGT at -85 (score 4.8); ATACTATATATAGTGT at -52 (score 5.9)
  nrdI (RBAM_017170): Ribonucleotide reduction protein NrdI
  nrdE (RBAM_017180): Ribonucleotide reductase of class Ib (aerobic), alpha subunit (EC 1.17.4.1)
  nrdF (RBAM_017190): Ribonucleotide reductase of class Ib (aerobic), beta subunit (EC 1.17.4.1)
  ymaB (RBAM_017200): Putative enzyme involved in deoxyribonucleotide synthesis

Biological process: Deoxyribonucleotide biosynthesis
Effector: Deoxyribonucleotides
Regulator family: NrdR
Regulator locus tag: RBAM_026040
Regulog: NrdR - Bacillales
